Triacetate (cpd01213) in ModelSEED biochemistry

formula C6H7O4, charge -1, mass 143.0; SMILES CC(=O)CC(=O)CC(=O)[O-]; InChIKey ILJSQTXMGCGYMG-UHFFFAOYSA-M

Synonyms: 3,5-Dioxo-hexanoic acid; 3,5-dioxohexanoate; triacetate anion

KEGG C01757; MetaCyc CPD-22400, TRIACETATE; ChEBI 57814

Formed in:
- H2O + Triacetate lactone => H+ + Triacetate (rxn02630, EC 3.1.1.38)
- Acetoacetate => Acetyl-CoA + Triacetate (rxn57666)